Bacitracin
Rattus norvegicus, Comparative Toxicogenomics Database, MeSH D001414

Bacitracin results in increased expression of mRNA:
- A2m, Aldh1a1, Anxa5, Bmp1, Ccnd1, Ccng1, Cd24, Cd44, Clu, Cp, Ctss, Fn1, Gadd45a, Glul, Gstm2, Havcr1, Hmox1, Hmox2, Igfbp1, Igkc, Jun, Lcn2, Mgp, Mt1a, Oat, Spp1, Timp1, Tmsb10, Vcam1, Vim (PMID 18289764)

Bacitracin results in decreased expression of mRNA:
- Bmp4, Calb1, Cat, Cyp2d4, Egf, G6pc1, Igkc, Klk1b3, Nphs2, Rgn, Slc22a1, Slc22a6, Slco1a1, Vegfa (PMID 18289764)

Bacitracin affects the expression of mRNA:
- Ccn1, Ghr (PMID 18289764)

Bacitracin results in increased expression of protein:
- Eif2ak3 (PMID 30696534)

Interactions in context:
- Bacitracin promotes the reaction [[Cadmium Chloride results in increased abundance of Cadmium] which results in increased expression of EIF2AK3 protein] (PMID 30696534)
- Bacitracin inhibits the reaction [[Cadmium Chloride results in increased abundance of Cadmium] which results in increased expression of HSPA5 protein] (PMID 30696534)
- Bacitracin promotes the reaction [[Cadmium Chloride results in increased abundance of Cadmium] which results in increased expression of HSPA5 mRNA] (PMID 30696534)
- Bacitracin promotes the reaction [[Cadmium Chloride results in increased abundance of Cadmium] which results in increased expression of NFE2L2 mRNA] (PMID 30696534)

Effects on cell and tissue processes:
- Bacitracin results in decreased positive regulation of isomerase activity, in PC12 Cells (PMID 28823167)
- [Bacitracin results in decreased positive regulation of isomerase activity] which results in decreased protein disulfide isomerase activity, in PC12 Cells (PMID 28823167)
- Bacitracin affects the reaction [tetrachlorobenzoquinone results in increased positive regulation of neuron death], in PC12 Cells (PMID 28823167)
